Organism: Caenorhabditis elegans
Source: Armingol 2022

Ligand -> receptor pairs (+ joins subunits):
1. nlg-1 -> nrx-1 (membrane-bound; Neuroligin to Neurexin; literature supported)
2. cdh-4 -> ptp-3 (membrane-bound; FAT atypical cadherin to LAR-RPTP; literature supported)
3. unc-10 -> unc-29 (membrane-bound; Organization of presynaptic sites to Cholinergic Receptor; putative based on literature)
4. syg-2 -> syg-1 (membrane-bound; IgCAM to syg-2 receptor; literature supported)

Ligand-side genes: cdh-4 (Cadherin-4); nlg-1 (Neuroligin-1); syg-2 (Synaptogenesis protein syg-2); unc-10 (Rab-3-interacting molecule unc-10)
Receptor genes: nrx-1; ptp-3 (Tyrosine-protein phosphatase Lar-like); syg-1 (Synaptogenesis protein syg-1); unc-29 (Acetylcholine receptor subunit beta-type unc-29)

Signalling family: Neuronal communication